EC 1.14.19.43: palmitoyl-[glycerolipid] 3-(E)-desaturase (BRENDA)
Synonyms: DELTA4 fatty acid desaturase, FAD4, fatty acid desaturase4
MetaCyc pathways: phospholipid desaturation

Protein:
- Arabidopsis thaliana [Zhou 2017]
- 183 (Q853C0); Thraustochytrium sp., Thraustochytrium sp. ATCC 21685 [Qiu 2001]
- FAD4 (I2CZU4); Isochrysis sp., Isochrysis sp. GB-2012 [Jiang 2014]
- var (Q95Z42); Arabidopsis thaliana [Gao 2009]

Natural substrates and products:
- desaturation of fatty acid 16:0 to 16:1 by the FAD4 desaturase in the chloroplasts occurs after phosphatidylglycerophosphate dephosphorylation; Arabidopsis thaliana [Zhou 2017]
- 1-acyl-2-palmitoyl-[glycerolipid] + reduced ferredoxin [iron-sulfur] cluster + O2 + H+ -> 1-acyl-2-[(3E)-hexadec-3-enoyl]-[glycerolipid] + oxidized ferredoxin [iron-sulfur] cluster + H2O; Thraustochytrium sp., Thraustochytrium sp. ATCC 21685, Arabidopsis thaliana [Qiu 2001, Gao 2009]

Substrates and products:
- 22:4(n-6) + reduced ferredoxin [iron-sulfur] cluster + O2 + H+ -> docosa-4,7,10,13,16-pentaenoic acid + oxidized ferredoxin [iron-sulfur] cluster + H2O; Thraustochytrium sp., Thraustochytrium sp. ATCC 21685 [Qiu 2001]
- 22:5(n-3) + reduced ferredoxin [iron-sulfur] cluster + O2 + H+ -> docosa-4,7,10,13,16,19-hexaenoic acid + oxidized ferredoxin [iron-sulfur] cluster + H2O; Thraustochytrium sp., Thraustochytrium sp. ATCC 21685 [Qiu 2001]

Localisation:
- chloroplast; Arabidopsis thaliana [Gao 2009, Zhou 2017]
- membrane (integral membrane protein); Arabidopsis thaliana [Gao 2009]
- plastid; Arabidopsis thaliana [Gao 2009]

Subunits:
- x * 59100, calculated from amino acid sequence; Thraustochytrium sp. [Qiu 2001]

Molecular weight:
- 59100 Da (x * 59100, calculated from amino acid sequence); Thraustochytrium sp. [Qiu 2001]

Cloning:
- expressed in Saccharomyces cerevisiae and Brassica juncea; Thraustochytrium sp. [Qiu 2001]
- heterologous coexpression of PhtELO5 (DELTA5-elongase) and IsFAD4 (DELTA4-desaturase from Isochrysis sphaerica) demonstrates that the high-efficiency biosynthetic pathway of docosahexaenoic acid is assembled in the transgenic yeast; Isochrysis sp. [Jiang 2014]

Names used:
- DELTA4 fatty acid desaturase; Thraustochytrium sp. [Qiu 2001]
- FAD4; Thraustochytrium sp., Arabidopsis thaliana [Qiu 2001, Gao 2009]
- FAD4 desaturase; Arabidopsis thaliana [Zhou 2017]
- fatty acid desaturase4; Arabidopsis thaliana [Gao 2009]
- IsFAD4; Isochrysis sp. [Jiang 2014]

References:
[Qiu 2001] Qiu, X.; Hong, H.; MacKenzie, S.L. Identification of a DELTA4 fatty acid desaturase from Thraustochytrium sp. involved in the biosynthesis of docosahexanoic acid by heterologous expression in Saccharomyces cerevisiae and Brassica juncea (2001), J. Biol. Chem., 276, 31561-31566.
[Gao 2009] Gao, J.; Ajjawi, I.; Manoli, A.; Sawin, A.; Xu, C.; Froehlich, J.E.; Last, R.L.; Benning, C. Fatty acid desaturase4 of Arabidopsis encodes a protein distinct from characterized fatty acid desaturases (2009), Plant J., 60, 832-839.
[Jiang 2014] Jiang, M.; Guo, B.; Wan, X.; Gong, Y.; Zhang, Y.; Hu, C. Isolation and characterization of the diatom Phaeodactylum DELTA5-elongase gene for transgenic LC-PUFA production in Pichia pastoris (2014), Mar. Drugs, 12, 1317-1334 .
[Zhou 2017] Zhou, Y.; Hölzl, G.; vom Dorp, K.; Peisker, H.; Melzer, M.; Frentzen, M.; Dörmann, P. Identification and characterization of a plastidial phosphatidylglycerophosphate phosphatase in Arabidopsis thaliana (2017), Plant J., 89, 221-234 .